Reaction catalysed:
- N-acetyl-D-hexosamine + ATP = N-acetyl-alpha-D-hexosamine 1-phosphate + ADP + H(+)
Rhea reactions: N-acetyl-D-hexosamine + ATP = N-acetyl-alpha-D-hexosamine 1-phosphate + ADP + H(+) (RHEA:25428); N-acetyl-D-glucosamine + ATP = N-acetyl-alpha-D-glucosamine 1-phosphate + ADP + H(+) (RHEA:53724)
Cofactors recorded on its proteins: Mg(2+) (1)

Swiss-Prot proteins (1 in 1 organisms):
- Bifidobacterium longum subsp. longum (strain ATCC 15707 / DSM 20219 / JCM 1217 / NCTC 11818 / E194b): nahK (E8MF12)

This is EC 2.7.1.162, N-acetylhexosamine 1-kinase.
Other names: N-acetylgalactosamine/N-acetylglucosamine 1-kinase
Class: Transferases (EC 2.-.-.-) > Transferring phosphorus-containing groups (EC 2.7.-.-) > Phosphotransferases with an alcohol group as acceptor (EC 2.7.1.-)
Comments:
- Involved in the lacto-N-biose I/galacto-N-biose degradation pathway in the probiotic bacterium Bifidobacterium longum.
- Differs from EC 2.7.1.157 as it can phosphorylate both N-acetylgalactosamine and N-acetylglucosamine at similar rates.
- Also has some activity with N-acetyl-D-mannosamine, D-talose and D-mannose as substrate.
- ATP can be replaced by GTP or ITP but with decreased enzyme activity.
